Pathophysiology and pharmacology of hepcidin
The pathophysiology and pharmacology of hepcidin. Piotr Ruchala, et al. Trends Pharmacol Sci. ;35(3):155-161. PMC3978192, F2

(A) Hepcidin regulation by extracellular iron. The BMP/Smad pathway is central to the transcriptional regulation of hepcidin expression. The BMP pathway signaling is further modulated by hemojuvelin (HJV), a BMP co-receptor. The sensing of holotransferrin is proposed to occur through the following mechanism: binding of holo-transferrin (Fe-Tf) to TfR1 displaces HFE from the complex with TfR1 and promotes its interaction with TfR2. TfR2 protein is itself stabilized by the binding of Fe-Tf. The HFE/TfR2 may promote BMP signaling by forming a complex with HJV, or even acting independently of HJV or each other. Additional proteins (TMPRSS6/matriptase-2 (MT2) and neogenin) modulate the cleavage of membrane HJV and thus alter hepcidin transcription. (B) Hepcidin regulation by inflammation. IL-6 and other cytokines (e.g. oncostatin M, IL-22) were shown to regulate hepcidin expression by activating the Stat3 pathway. Activin B acting via BMP receptors and the Smad1/5/8 pathway was also proposed to stimulate hepcidin expression during inflammation.

Candidate Homo sapiens genes, from OCR of the figure and alias matching: HJV, IL6R, TFR2, HFE, SMAD5, SMAD1, STAT3
Candidate Mus musculus genes, from OCR of the figure and alias matching: Hjv, Tfr2, Mt2, Hfe, Smad5, Smad1, Stat3
